A lipid-related gene of Caenorhabditis elegans (LIPID MAPS Proteome Database).

Function: Functions cell autonomously to negatively regulate cell cycle progression. Required to restrain cell proliferation in response to developmental cues. Probably recognizes and binds to some proteins and promotes their ubiquitination and degradation (By similarity). {ECO:0000250}.
Similarity: Contains 1 F-box domain. {ECO:0000255 PROSITE- ProRule:PRU00080}.
Similarity: Contains 7 WD repeats. {ECO:0000255 PROSITE- ProRule:PRU00221}.
Subcellular Location: Cytoplasm {ECO:0000305}.
Subunit: Part of a SCF (SKP1-cullin-F-box) protein ligase complex. {ECO:0000250}.
KEGG pathways: Hedgehog signaling pathway; Ubiquitin mediated proteolysis; Wnt signaling pathway
GO process: SCF-dependent proteasomal ubiquitin-dependent protein catabolic process (IBA); cell cycle (IEA); cell division (IEA); negative regulation of cell proliferation (IMP); neuron projection morphogenesis (IMP)
GO component: cytoplasm (IDA); nucleus (IDA)

Together, these records describe lin-23, Protein LIN-23 (Caenorhabditis elegans).